# Acyclovir and hydrochortisone
KEGG drug D11627
Also called: Xerese (TN)

## Properties
* Component: Acyclovir, Hydrocortisone

## Efficacy
* Antiviral

## Diseases
* Herpes labialis

## Targets
* Herpesvirus DNA polymerase

## Pathways of the targets
* Viral replication (ko03240)

## Classification
* USP drug classification > Dermatological Agents > Dermatological Agents, Other > Dermatological Agents, Combinations > Acyclovir/ Hydrocortisone
* Antimicrobials > Antivirals > Genome replication inhibitor > Herpesvirus DNA polymerase inhibitor

## Comment
* Product: D11627<US>

## Cross-references
* CAS: 439279-66-0
* PubChem: 405226494
